PYK atp c inhibition in an unnamed organism
Subsystem of Haiman2020 - Pyruvate Kinase Regulatory Model of Erythrocyte Glycolysis (BioModels MODEL2012150002), a genome-scale metabolic model of an unnamed organism. It holds 4 reactions.

reaction | equation | compartment | EC | gene rule | PMID
pyk_T0-atp binding | ATP + PYK (pyk_T0_c) <-> PYK-atp complex (pyk_T1_c) | cytosol | - | - | -
pyk_T1-atp binding | ATP + PYK-atp complex (pyk_T1_c) <-> PYK-atp complex (pyk_T2_c) | cytosol | - | - | -
pyk_T2-atp binding | ATP + PYK-atp complex (pyk_T2_c) <-> PYK-atp complex (pyk_T3_c) | cytosol | - | - | -
pyk_T3-atp binding | ATP + PYK-atp complex (pyk_T3_c) <-> PYK-atp complex (pyk_T4_c) | cytosol | - | - | -